Pathway: 1,6-anhydro-N-acetylmuramate degradation
Organism: Pectobacterium atrosepticum (strain SCRI 1043 / ATCC BAA-672) (Erwinia carotovora subsp. atroseptica)

Class: Amino-sugar metabolism

Member: Anhydro-N-acetylmuramic acid kinase, gene anmK (ECA1933), UniProt Q6D5V5, EC 2.7.1.170
  1,6-anhydro-N-acetyl-beta-muramate + ATP + H2O = N-acetyl-D-muramate 6-phosphate + ADP + H(+) [RHEA:24952]
  Function: Catalyzes the specific phosphorylation of 1,6-anhydro-N-acetylmuramic acid (anhMurNAc) with the simultaneous cleavage of the 1,6-anhydro ring, generating MurNAc-6-P. Is required for the utilization of anhMurNAc either imported from the medium or derived from its own cell wall murein, and thus plays a role in cell wall recycling.
  Evidence for the pathway: by sequence model
Member: N-acetylmuramic acid 6-phosphate etherase, gene murQ (ECA3262), UniProt Q6D234, EC 4.2.1.126
  N-acetyl-D-muramate 6-phosphate + H2O = N-acetyl-D-glucosamine 6-phosphate + (R)-lactate [RHEA:26410]
  Evidence for the pathway: by sequence model
